Caption: Multiple effects of HMA on colon cancer cell metabolism. HMA inhibits NHEs, thus lowering intracellular pH, enters the cell and induces mechanical stress and metabolic perturbations, which, in turn, stimulate ROS production, causing damage to mitochondria and DNA. DNA damage is then recognized by PARP-1 (poly(ADP-ribose) polymerase-1) that reacts to the dangerous situation by synthesizing high amounts of PAR (poly(ADP-ribose). PAR can act here as a signalling death molecule for mitochondrial AIF (apoptosis inducing factor) , which is then released from damaged mitochondria and, promotes cell death through the parthanatos process. After this cascade of events, autophagy is futile and its stall contributes to cell death; moreover, a pathway of death dependent on the necroptosis factor RIPK3 becomes activated. In addition to these factors/processes, other still unknown mechanisms (denoted as “???”) could be involved in HMA toxicity
Paper: Molecular features of the cytotoxicity of an NHE inhibitor: Evidence of mitochondrial alterations, ROS overproduction and DNA damage. Francesca Aredia, et al. BMC Cancer. 2016;16:851. PMC5097842, F6
Pathway figure: Multiple effects of HMA on colon cancer cell metabolism
